OptFlux repository model iSR432: Fatty Acid Metabolism
Organism: an organism that the file does not name
1 reaction.

1. Malonyl-CoA-ACPtransacylase (MCOATA), EC 2.3.1.39
   ACP + Malonyl CoA C24H33N7O19P3S ⇌ CoA + Malonyl-[acyl-carrier protein]  (cytosol)